CRL4-DCAF6 E3 ubiquitin ligase complex, CUL4A variant
Organism: Homo sapiens
Complex Portal accession: CPX-2784
Also called: CRL4(DCAF6)
Assembly: Heterotetramer

E3 ubiquitin ligase which catalyzes the transfer of ubiquitin from an E2 enzyme to a substrate bound to a substrate receptor DCAF6. The complex is active in nuclear receptor homeostasis.

Properties: The cullin protein (CUL4A/B) acts as an assembly factor that provides a scaffold for assembly of a RING box-domain protein (RBX1), the adaptor protein (DDB1) and a substrate receptor known as a DCAFs (DDB1 and Cullin4-Associated Factor) recruited by DDB1 which in turn recognize specific substrate proteins for ubiquitination. DDB1 uses one of its three beta-propeller domains to anchor to the N-terminal region of CUL4 whilst the other two form an interwoven double-propeller U-shaped fold which provide a binding surface for DCAF proteins.

Gene Ontology: Cul4A-RING E3 ubiquitin ligase complex (GO:0031464); ubiquitin binding (GO:0043130); ubiquitin protein ligase activity (GO:0061630)

Components:
1. RBX1 (E3 ubiquitin-protein ligase RBX1, UniProt P62877), 1 copy
2. CUL4A (Cullin-4A, UniProt Q13619), 1 copy
3. DDB1 (DNA damage-binding protein 1, UniProt Q16531), 1 copy
4. DCAF6 (DDB1- and CUL4-associated factor 6, UniProt Q58WW2), 1 copy

EC: 2.3.2.27
Reactome: R-HSA-976149
PDB structures: 3I7O
Evidence: biological system reconstruction evidence based on inference from background scientific knowledge used in manual assertion (ECO:0005547)
References: PMID 28212551, PMID 15784617